Organisms with evidence: Corynebacterium glutamicum ATCC 13032, Bacillus subtilis, Escherichia coli str. K-12 substr. MG1655, Methanocaldococcus jannaschii, Arabidopsis thaliana, Halomonas elongata DSM 2581, Vibrio cholerae, Acinetobacter baumannii, Acinetobacter baumannii AYE, Pseudomonas aeruginosa PAO1, Sinorhizobium meliloti 1021
Source: MetaCyc
The source copy stores no step order; order and directions below are inferred from shared metabolites.

Steps:
1. L-aspartate + ATP => L-aspartyl-4-phosphate + ADP (EC 2.7.2.4)
   enzyme: aspartokinase [Corynebacterium glutamicum], encoded by lysCβ (Cgl0251)
   enzyme: aspartate kinase I [Bacillus subtilis], encoded by dapG (BSU16760); inhibited by meso-diaminopimelate; located in cytosol
   enzyme: aspartate kinase [Escherichia coli], encoded by thrA (b0002); activated by L-homoserine; inhibited by L-threonine (competitive), L-lysine
   enzyme: aspartate kinase [Methanocaldococcus jannaschii], encoded by MJ0571; cofactors: Mg2+; inhibited by L-threonine (competitive)
   enzyme: aspartate kinase [Escherichia coli], encoded by lysC (b4024); inhibited by L-lysine (allosteric), S-(2-aminoethyl)-L-cysteine, L-leucine; located in cytosol
   enzyme: aspartate kinase [Escherichia coli], encoded by metL (b3940); located in cytosol
   enzyme: aspartate kinase [Arabidopsis thaliana], encoded by AK3 (At3g02020)
   enzyme: aspartate kinase II [Bacillus subtilis], encoded by lysCβ (BSU28470); activated by ammonium, K+; inhibited by L-lysine (noncompetitive)
   enzyme: aspartokinase [Halomonas elongata DSM 2581], encoded by lysC (E1V8H0)
   enzyme: aspartate kinase III [Bacillus subtilis], encoded by yclM (BSU03790); activated by L-threonine (allosteric); inhibited by L-lysine (noncompetitive)
2. L-aspartyl-4-phosphate + NADPH + H+ <=> L-aspartate 4-semialdehyde + phosphate + NADP+ (EC 1.2.1.11)
   enzyme: aspartate-semialdehyde dehydrogenase [Methanocaldococcus jannaschii], encoded by asd (MJ0205)
   enzyme: aspartate semialdehyde dehydrogenase [Arabidopsis thaliana], encoded by AT1G14810 (Q8VYI4)
   enzyme: aspartate-β-semialdehyde dehydrogenase [Vibrio cholerae], encoded by asd (VC_2036)
   enzyme: aspartate-semialdehyde dehydrogenase [Halomonas elongata DSM 2581], encoded by asd (E1VB58); inhibited by formaldehyde
   enzyme: aspartate-semialdehyde dehydrogenase [Escherichia coli], encoded by asd (b3433); inhibited by glutathione, boric acid, 5,5'-dithio-bis-2-nitrobenzoate, ammonium, Na+, L-2-amino-4-oxo-5-chloropentanoate (competitive), K+, iodoacetate (noncompetitive), p-hydroxymercuribenzoate (noncompetitive), tris, N-ethylmaleimide (noncompetitive), L-cystine; located in cytosol
   enzyme: aspartate semialdehyde dehydrogenase [Bacillus subtilis], encoded by asd (BSU16750)
3. L-aspartate 4-semialdehyde + L-glutamate <=> L-2,4-diaminobutanoate + 2-oxoglutarate (EC 2.6.1.76)
   enzyme: diaminobutyrate aminotransferase [Acinetobacter baumannii], encoded by dat (P56744)
   enzyme: diaminobutyrate—2-oxoglutarate transaminase [Acinetobacter baumannii AYE], encoded by dat (B0VCM6); cofactors: pyridoxal 5'-phosphate
   enzyme: L-2,4-diaminobutyrate:2-ketoglutarate 4-aminotransferase [Pseudomonas aeruginosa], encoded by pvdH (Q9I168)
   enzyme: diaminobutyrate--2-oxoglutarate transaminase [Sinorhizobium meliloti], encoded by rhbA (RA1258)
   enzyme: diaminobutyrate-2-oxoglutarate transaminase [Halomonas elongata DSM 2581], encoded by ectB (HELO_2589); cofactors: pyridoxal 5'-phosphate; activated by K+
   enzyme: L-2,4-diaminobutyrate aminotransferase [Vibrio cholerae], encoded by VC1625 (D0WZF8)
4. L-2,4-diaminobutanoate + acetyl-CoA <=> H+ + (2S)-4-acetamido-2-aminobutanoate + coenzyme A (EC 2.3.1.178)
   enzyme: diaminobutanoate acetyltransferase [Halomonas elongata DSM 2581], encoded by ectA (HELO_2588)
5. (2S)-4-acetamido-2-aminobutanoate => ectoine + H2O (EC 4.2.1.108)
   enzyme: ectoine synthase [Halomonas elongata DSM 2581], encoded by ectC (HELO_2590)

Genes (17): lysCβ, dapG, thrA, MJ0571, lysC, metL, AK3, yclM, asd, AT1G14810, dat, pvdH, rhbA, ectB, VC1625, ectA, ectC

The pathway described above is: ectoine biosynthesis

Identifier: P101-PWY
Pathway class: Amide, Amidine, Amine, and Polyamine Biosynthesis
Expected taxonomic range: Bacteria
Key reactions: ectoine synthase
